Organism: Acinetobacter baylyi (strain ATCC 33305 / BD413 / ADP1)

Sub-pathway: (R)-pantoate from 3-methyl-2-oxobutanoate
Step 1 of 2: 3-methyl-2-oxobutanoate hydroxymethyltransferase, gene panB (ACIAD3061), UniProt Q6F854, EC 2.1.2.11
  (6R)-5,10-methylene-5,6,7,8-tetrahydrofolate + 3-methyl-2-oxobutanoate + H2O = 2-dehydropantoate + (6S)-5,6,7,8-tetrahydrofolate [RHEA:11824]
  Cofactors: Mg(2+)
  Location: Cytoplasm
  Function: Catalyzes the reversible reaction in which hydroxymethyl group from 5,10-methylenetetrahydrofolate is transferred onto alpha-ketoisovalerate to form ketopantoate.
  Evidence for the pathway: by sequence model

Sub-pathway: beta-alanine from L-aspartate
Step 1 of 1: Aspartate 1-decarboxylase, gene panD (ACIAD2911), UniProt Q6F8I6, EC 4.1.1.11
  L-aspartate + H(+) = beta-alanine + CO2 [RHEA:19497]
  Cofactors: pyruvate
  Location: Cytoplasm
  Function: Catalyzes the pyruvoyl-dependent decarboxylation of aspartate to produce beta-alanine.
  Evidence for the pathway: by sequence model

Sub-pathway: (R)-pantothenate from (R)-pantoate and beta-alanine
Step 1 of 1: Pantothenate synthetase, gene panC (ACIAD3060), UniProt Q6F855, EC 6.3.2.1
  (R)-pantoate + beta-alanine + ATP = (R)-pantothenate + AMP + diphosphate + H(+) [RHEA:10912]
  Location: Cytoplasm
  Evidence for the pathway: by sequence model

Pathway: (R)-pantothenate biosynthesis (cofactor biosynthesis) in Acinetobacter baylyi (strain ATCC 33305 / BD413 / ADP1).
